Pathway: (R)-pantothenate biosynthesis
Organism: Salmonella typhimurium (strain LT2 / SGSC1412 / ATCC 700720)

Class: Cofactor biosynthesis

Sub-pathway: (R)-pantoate from 3-methyl-2-oxobutanoate
Step 1 of 2: 3-methyl-2-oxobutanoate hydroxymethyltransferase, gene panB (STM0182), UniProt Q8ZRR0, EC 2.1.2.11
  (6R)-5,10-methylene-5,6,7,8-tetrahydrofolate + 3-methyl-2-oxobutanoate + H2O = 2-dehydropantoate + (6S)-5,6,7,8-tetrahydrofolate [RHEA:11824]
  Cofactors: Mg(2+)
  Location: Cytoplasm
  Function: Catalyzes the reversible reaction in which hydroxymethyl group from 5,10-methylenetetrahydrofolate is transferred onto alpha-ketoisovalerate to form ketopantoate.
  Evidence for the pathway: by sequence model
Step 2 of 2: 2-dehydropantoate 2-reductase, gene panE (STM0434), UniProt P37402, EC 1.1.1.169
  (R)-pantoate + NADP(+) = 2-dehydropantoate + NADPH + H(+) [RHEA:16233] PMID:9488683
  Location: Cytoplasm

Sub-pathway: beta-alanine from L-aspartate
Step 1 of 1: Aspartate 1-decarboxylase, gene panD (STM0180), UniProt P65662, EC 4.1.1.11
  L-aspartate + H(+) = beta-alanine + CO2 [RHEA:19497]
  Cofactors: pyruvate
  Regulation: Cleavage and activation of PanD is accelerated by PanM.
  Location: Cytoplasm
  Evidence for the pathway: by sequence model

Sub-pathway: (R)-pantothenate from (R)-pantoate and beta-alanine
Step 1 of 1: Pantothenate synthetase, gene panC (STM0181), UniProt Q8ZRR1, EC 6.3.2.1
  (R)-pantoate + beta-alanine + ATP = (R)-pantothenate + AMP + diphosphate + H(+) [RHEA:10912]
  Location: Cytoplasm
  Evidence for the pathway: by sequence model
